KE5: Altered circulating reproductive hormones leads to Reduced fertility / fecundity
Key event relationship 3694, AOP-Wiki
Upstream event: KE5: Altered circulating reproductive hormones
Downstream event: Reduced fertility / fecundity

Part of:
- organic UV filter and its Photoproducts reproductive toxicity pathways (AOP 616)